NADH-ubiquinone oxidoreductase chain 1 (gene MT-ND1, UniProt P03886, HMDBP00117); also called NADH dehydrogenase subunit 1

Organism: Homo sapiens
EC: 7.1.1.2
Location: Mitochondrion inner membrane; Multi-pass membrane protein
General function: Involved in oxidation reduction
Specific function: Core subunit of the mitochondrial membrane respiratory chain NADH dehydrogenase (Complex I) that is believed to belong to the minimal assembly required for catalysis. Complex I functions in the transfer of electrons from NADH to the respiratory chain. The immediate electron acceptor for the enzyme is believed to be ubiquinone (By similarity).
Domains: NADHdh (PF00146)

Reactions
QH2 + Acceptor = Ubiquinone-2 + Reduced acceptor (experimental data; R02166)

Associated metabolites
Ubiquinol 8; Ubiquinone-1; NAD; NADH; Sulfide; Fe2+; FAD; QH2; Ubiquinone-2; Enflurane (PMID 17139284, 17016423); Isoflurane (PMID 17139284, 17016423, 12411515); Methoxyflurane (PMID 17139284, 17016423); Trifluoroacetic acid (PMID 17139284, 17016423, 12411515); Desflurane (PMID 17139284, 17016423); Sevoflurane (PMID 17139284, 17016423); Coenzyme Q10; QH(2)

Pathways
Oxidative phosphorylation (map00190); Parkinson disease (map05012)

Gene Ontology
Biological process: response to drug; small molecule metabolic process; response to organic cyclic compound; response to hydroperoxide; mitochondrial electron transport, NADH to ubiquinone
Cellular component: mitochondrial respiratory chain complex I; integral to membrane
Component: cell part; membrane
Molecular function: NADH dehydrogenase (ubiquinone) activity
Process: oxidation reduction; metabolic process

References
PMID 12611891, PMID 7219534, PMID 7530363, PMID 12949126, PMID 11130070, PMID 12840039, PMID 14760490, PMID 6260957, PMID 3921850, PMID 1928099, PMID 1674640, PMID 2018041, PMID 1900003, PMID 1959619, PMID 1757091, PMID 1417830, PMID 8104867, PMID 8723687, PMID 7733935